MNXR170546: reaction in the MetaNetX namespace

Reaction: C-terminal S-carboxamide-L-cysteinyl-[HypE protein] (MNXM1090849) + diphosphate (MNXM11) + AMP (MNXM728294) + phosphate (MNXM9) = C-terminal L-cysteinyl-[HypE protein] (MNXM1090880) + carbamoyl phosphate (MNXM138) + ATP (MNXM3) + H2O (WATER)
Not balanced or not checked.
Compounds:
- C-terminal S-carboxamide-L-cysteinyl-[HypE protein] (MNXM1090849; rheaG:14247)
- diphosphate (MNXM11; chebi:33019), HO7P2, charge -3, SMILES [H]OP(=O)([O-])OP(=O)([O-])[O-]
- AMP (MNXM728294; chebi:456215), C10H12N5O7P, charge -2, SMILES NC1=NC=NC2=C1N=CN2[C@@H]1O[C@H](COP(=O)([O-])[O-])[C@@H](O)[C@H]1O
- phosphate (MNXM9; chebi:43474), HO4P, charge -2, SMILES [H]OP(=O)([O-])[O-]
- C-terminal L-cysteinyl-[HypE protein] (MNXM1090880; rheaG:14392)
- carbamoyl phosphate (MNXM138; chebi:58228), CH2NO5P, charge -2, SMILES [H]N([H])C(=O)OP(=O)([O-])[O-]
- ATP (MNXM3; chebi:30616), C10H12N5O13P3, charge -4, SMILES NC1=NC=NC2=C1N=CN2[C@@H]1O[C@H](COP(=O)([O-])OP(=O)([O-])OP(=O)([O-])[O-])[C@@H](O)[C@H]1O
- H2O (WATER; mnx:WATER), H2O, charge 0, SMILES [H]O[H]

The same reaction in each source database:
- Rhea 55636: C-terminal L-cysteinyl-[HypE protein] + carbamoyl phosphate + ATP + H2O = C-terminal S-carboxamide-L-cysteinyl-[HypE protein] + AMP + phosphate + diphosphate + H(+)
